# CIB1
Type: protein
Organism: Homo sapiens
Identifier: Q99828
Protein name: Calcium and integrin-binding protein 1

Targets:
CIB1 up-regulates the activity of ITGA2B by binding. PMID 11756406
CIB1 down-regulates the activity of AIIB/b3 integrin (complex) by binding. PMID 16418530